alpha-methylhistamine
Canis lupus familiaris, Comparative Toxicogenomics Database, MeSH C069357

Effects on cell and tissue processes:
- [alpha-methylhistamine binds to and results in increased activity of HRH3 protein] inhibits the reaction [Pentagastrin results in increased histamine secretion mediated by immunoglobulin], in Stomach (PMID 9324162)
